similar to spore coat protein
KEGG ortholog K06440
Symbol: yraG

[Functional classification]
- KEGG Orthology (KO) > Not Included in Pathway or Brite > Unclassified: signaling and cellular processes > Cell growth

[Genes in model organisms]
- Bacillus subtilis subsp. subtilis 168: yraG, yraE
